AKT(PKB)-GSK3beta signaling ( Insulin receptor signaling (Mammal) )
Source: INOH, through Pathway Commons. Organism: Homo sapiens.
Genes (3): GSK3B, GYS1, GYS2
These relations were computed from reaction records, so a cited paper may support only one of the underlying steps. Where INOH names a whole class, such as kinases, every member is listed, tested or not.

Relations between its molecules:
GSK3B changes the state of GYS1 [PMID 8816781, 10364240, 14680475, 16873531, 17167773, 17478001 and 39 more].
GSK3B controls phosphorylation of GYS1 [PMID 14680475, 16873531, 17167773, 17478001, 17698598, 18669648 and 37 more]; GYS2 [PMID 17478001].